Text mining of the figure suggests these Homo sapiens genes: CES1, CYP17A1, CYP11A1, CYP2C9, ACADSB, EPHX2, HMOX2, BAG1, CYP4A11, CYP2C19, CYP3A4, CYP2E1, CYP7A1, CYP7B1, CYP4B1, CYP1A2, CYP2F1, CYP1B1, GSTM5, GSTA1, XDH, HSPA12A, GSR, HMOX1, DNAJA4, PPID, DNAJC8, HSPB3, DNAJB6, HSPB2, HOPX, CRYAB, CRYAA, SERPINH1, DNAJB12, CANX, DNAJB9, DNAJB11, CCT2, CCT8, CALR

Caption: STRING proteins interaction pathway analysis of hyperthermia-treated TOV-21G proteins were grouped into clusters, based on their molecular function. Dotted lines represent the edges between clusters
Paper: Synergistic Effects of Novel Xanthone Derivatives and Mild Hyperthermia in Ovarian Cancer: Insights from Gene Expression and In Silico Analyses. Jakub Rech, et al. Cancers (Basel). 2025 Sep;17(17). PMC12427508, F8
Pathway figure: STRING proteins interaction pathway analysis of hyperthermia-treated TOV-21G proteins were grouped into clusters, based on their molecular function
